Schematic depiction of GDNF/RET/GFRA1 signaling in the ureteric bud (UB) tip during kidney development
Regulation of Renal Differentiation by Trophic Factors. Kristen Kurtzeborn, et al. Front Physiol. 2018;9:1588. PMC6240607, F4

Schematic depiction of GDNF/RET/GFRα1 signaling in the ureteric bud (UB) tip during kidney development. Gdnf is first expressed in the CM (dark blue) and later also in the surrounding stroma (S, brown). GDNF binds to RET/GRFα1 complex in the UB tip (T, olive green), initiating downstream cascades such as the MAPK and PI3K pathways. Several factors are transcriptionally activated downstream of RET signaling and include Ret itself; Wnt11, which upregulates GDNF; Crlf1, which induces nephrogenesis; and Dusp6 and Spry1, which inhibit RET/GFRα1. ETV4 and -5 are transcription factors mediating the GDNF/RET response to UB epithelium and their expression depends on PI3K signaling. Signaling via the MAPK pathway is important for proliferation, growth, and adhesion, and plays a major role in branching morphogenesis ().

Possible Homo sapiens genes, matched automatically to the figure's text: ETV4, ETV5, GDNF, RET, GFRA1, WNT11, DUSP6, SPRY1
Possible Mus musculus genes, matched automatically to the figure's text: Cm, Etv4, Etv5, Gdnf, Ret, Gfra1, Wnt11, Dusp6, Spry1
